# SWI/SNF chromatin-remodeling complex

Organism: Homo sapiens

## Subunits
Histone deacetylase 1 (HDAC1, UniProt Q13547), EC 3.5.1.98. Responsible for the deacetylation of lysine residues on the N-terminal part of the core histones (H2A, H2B, H3 and H4). Histone deacetylation gives a tag for epigenetic repression and plays an important role in transcriptional regulation, cell cycle progression and developmental events. Histone deacetylases act via the formation of large multiprotein complexes. Deacetylates SP proteins, SP1 and SP3, and regulates their function. Component of the BRG1-RB1-HDAC1 complex, which negatively regulates the CREST-mediated transcription in resting neurons. Upon calcium stimulation, HDAC1 is released from the complex and CREBBP is recruited, which facilitates transcriptional activation. Deacetylates TSHZ3 and regulates its transcriptional repressor activity. Deacetylates 'Lys-310' in RELA and thereby inhibits the transcriptional activity of NF-kappa-B. Deacetylates NR1D2 and abrogates the effect of KAT5-mediated relieving of NR1D2 transcription repression activity. Component of a RCOR/GFI/KDM1A/HDAC complex that suppresses, via histone deacetylase (HDAC) recruitment, a number of genes implicated in multilineage blood cell development. Involved in CIART-mediated transcriptional repression of the circadian transcriptional activator: CLOCK-ARNTL/BMAL1 heterodimer. Required for the transcriptional repression of circadian target genes, such as PER1, mediated by the large PER complex or CRY1 through histone deacetylation.
Methyl-CpG-binding protein 2 (MECP2, UniProt P51608). Chromosomal protein that binds to methylated DNA. It can bind specifically to a single methyl-CpG pair. It is not influenced by sequences flanking the methyl-CpGs. Mediates transcriptional repression through interaction with histone deacetylase and the corepressor SIN3A. Binds both 5-methylcytosine (5mC) and 5-hydroxymethylcytosine (5hmC)-containing DNA, with a preference for 5-methylcytosine (5mC) (By similarity).
Paired amphipathic helix protein Sin3a (SIN3A, UniProt Q96ST3). Acts as a transcriptional repressor. Corepressor for REST. Interacts with MXI1 to repress MYC responsive genes and antagonize MYC oncogenic activities. Also interacts with MXD1-MAX heterodimers to repress transcription by tethering SIN3A to DNA. Acts cooperatively with OGT to repress transcription in parallel with histone deacetylation. Involved in he control of the circadian rhythms. Required for the transcriptional repression of circadian target genes, such as PER1, mediated by the large PER complex through histone deacetylation.
Probable global transcription activator SNF2L2 (SMARCA2, UniProt P51531), EC 3.6.4.-. Transcriptional coactivator cooperating with nuclear hormone receptors to potentiate transcriptional activation. Belongs to the neural progenitors-specific chromatin remodeling complex (npBAF complex) and the neuron-specific chromatin remodeling complex (nBAF complex). During neural development a switch from a stem/progenitor to a postmitotic chromatin remodeling mechanism occurs as neurons exit the cell cycle and become committed to their adult state. The transition from proliferating neural stem/progenitor cells to postmitotic neurons requires a switch in subunit composition of the npBAF and nBAF complexes. As neural progenitors exit mitosis and differentiate into neurons, npBAF complexes which contain ACTL6A/BAF53A and PHF10/BAF45A, are exchanged for homologous alternative ACTL6B/BAF53B and DPF1/BAF45B or DPF3/BAF45C subunits in neuron-specific complexes (nBAF). The npBAF complex is essential for the self-renewal/proliferative capacity of the multipotent neural stem cells. The nBAF complex along with CREST plays a role regulating the activity of genes essential for dendrite growth (By similarity).
SWI/SNF-related matrix-associated actin-dependent regulator of chromatin subfamily E member 1 (SMARCE1, UniProt Q969G3). Involved in transcriptional activation and repression of select genes by chromatin remodeling (alteration of DNA-nucleosome topology). Belongs to the neural progenitors-specific chromatin remodeling complex (npBAF complex) and the neuron-specific chromatin remodeling complex (nBAF complex). During neural development a switch from a stem/progenitor to a post-mitotic chromatin remodeling mechanism occurs as neurons exit the cell cycle and become committed to their adult state. The transition from proliferating neural stem/progenitor cells to post-mitotic neurons requires a switch in subunit composition of the npBAF and nBAF complexes. As neural progenitors exit mitosis and differentiate into neurons, npBAF complexes which contain ACTL6A/BAF53A and PHF10/BAF45A, are exchanged for homologous alternative ACTL6B/BAF53B and DPF1/BAF45B or DPF3/BAF45C subunits in neuron-specific complexes (nBAF). The npBAF complex is essential for the self-renewal/proliferative capacity of the multipotent neural stem cells. The nBAF complex along with CREST plays a role regulating the activity of genes essential for dendrite growth (By similarity). Required for the coactivation of estrogen responsive promoters by Swi/Snf complexes and the SRC/p160 family of histone acetyltransferases (HATs). Also specifically interacts with the CoREST corepressor resulting in repression of neuronal specific gene promoters in non-neuronal cells.